Benzoate degradation in Xylella fastidiosa
Subsystem of Oliveira2022 - GSM Model of the Xylella fastidiosa’s_iMS508 (BioModels MODEL2205020002), a genome-scale metabolic model of Xylella fastidiosa. It holds 1 reaction and 1 gene.

reaction | equation | compartment | EC | gene rule | PMID
(S)-3-Hydroxybutanoyl-CoA<=>Crotonoyl-CoA+H2O | (S)-3-Hydroxybutanoyl-CoA <=> H2O + Crotonoyl-CoA | cytoplasmic | 4.2.1.17 | B9J09_RS09120 | -